RHEA:52984: 7-oxoheptanoyl-[ACP] + oxidized [flavodoxin] + H2O = 6-carboxyhexanoyl-[ACP] + reduced [flavodoxin]

Left side:
- 7-oxoheptanoyl-[ACP]: GENERIC:13420; reactive part O-(S-7-oxoheptanoylpantetheine-4'-phosphoryl)serine residue (CHEBI:136910)
- oxidized [flavodoxin]: GENERIC:10623; reactive part FMN (CHEBI:58210)
- H2O [water]: CHEBI:15377; formula H2O, charge 0; SMILES O
Right side:
- 6-carboxyhexanoyl-[ACP]: GENERIC:9955; reactive part pimeloyl-pantetheine-4-phosphorylserine residue (CHEBI:78846)
- reduced [flavodoxin]: GENERIC:10622; reactive part FMNH2 (CHEBI:57618)
Reaction SMILES (left to right): *N[C@@H](COP(=O)([O-])OCC(C)(C)[C@@H](O)C(=O)NCCC(=O)NCCSC(=O)CCCCCC=O)C(*)=O.CC1=C(C)C=C2C(=C1)/N=C1/C(=O)[N-]C(=O)N=C1N2C[C@H](O)[C@H](O)[C@H](O)COP(=O)([O-])[O-].[H]O[H]>>*N[C@@H](COP(=O)([O-])OCC(C)(C)[C@@H](O)C(=O)NCCC(=O)NCCSC(=O)CCCCCC(=O)[O-])C(*)=O.CC1=C(C)C=C2C(=C1)NC1=C(NC(=O)NC1=O)N2C[C@H](O)[C@H](O)[C@H](O)COP(=O)([O-])[O-]
Status: approved, chemically balanced.
Cross-references: MetaCyc RXN-13837
Comment: RHEA:52984 part of RHEA:52852

Literature: PMID:11368323
